Pathway: UMP biosynthesis via de novo pathway
Organism: Synechococcus sp. (strain JA-2-3B'a(2-13)) (Cyanobacteria bacterium Yellowstone B-Prime)

Class: Pyrimidine metabolism

Sub-pathway: (S)-dihydroorotate from bicarbonate
Step 2 of 3: Aspartate carbamoyltransferase catalytic subunit, gene pyrB (CYB_1917), UniProt Q2JKC1, EC 2.1.3.2
  carbamoyl phosphate + L-aspartate = N-carbamoyl-L-aspartate + phosphate + H(+) [RHEA:20013]
  Evidence for the pathway: by sequence model

Sub-pathway: orotate from (S)-dihydroorotate (quinone route)
Step 1 of 1: Dihydroorotate dehydrogenase (quinone), gene pyrD (CYB_2280), UniProt Q2JJF3, EC 1.3.5.2
  (S)-dihydroorotate + a quinone = orotate + a quinol [RHEA:30187]
  Cofactors: FMN
  Location: Cell membrane; Peripheral membrane protein
  Evidence for the pathway: by sequence model

Sub-pathway: UMP from orotate
Step 2 of 2: Orotidine 5'-phosphate decarboxylase, gene pyrF (CYB_0343), UniProt Q2JPF1, EC 4.1.1.23
  orotidine 5'-phosphate + H(+) = UMP + CO2 [RHEA:11596]
  Function: Catalyzes the decarboxylation of orotidine 5'-monophosphate (OMP) to uridine 5'-monophosphate (UMP).
  Evidence for the pathway: by sequence model
